[CoxF]-bound-Cu2+ (cpd48683) in ModelSEED biochemistry

MetaCyc CoxF-Cu+2

Formed in:
- H2O + CuII-phytate + a CoxF protein <=> Phosphate + D-myo-inositol-pentakisphosphates + [CoxF]-bound-Cu2+ (rxn57856)
Consumed in:
- a CoxE protein + [CoxF]-bound-Cu2+ <=> CoxE-[CoxF-Cu2+] (rxn59377)